tepA to ylzJ operon
Bacillus subtilis 168, SubtiWiki

Genes in order:
1. tepA (BSU_16790): translocation-enhancing protein TepA
2. ylzJ (BSU_16799): germination protein

Sigma factor: sigG
Repressed by: spoVT
